MNXR193590: reaction in the MetaNetX namespace

Reaction: a Der GTPase = an inactive Der GTPase
Not balanced or not checked.
Compounds:
- a Der GTPase (MNXM1136160; metacycM:Der-GTPase)
- an inactive Der GTPase (MNXM1136325; metacycM:Inactive-Der-GTPAses)

The same reaction in each source database:
- MetaCyc RXN-21992: an inactive Der GTPase => a Der GTPase
